Methyl Methanesulfonate
Rattus norvegicus, Comparative Toxicogenomics Database, MeSH D008741

Methyl Methanesulfonate affects the expression of mRNA:
- Hmox1, Mt1a, Mt2 (PMID 12974610)

Methyl Methanesulfonate results in increased secretion of protein:
- Gfer (PMID 23073658)

Methyl Methanesulfonate affects the expression of protein:
- Hmox1 (PMID 12974610)

Methyl Methanesulfonate results in increased activity of protein:
- Nnmt (PMID 6652621)

Methyl Methanesulfonate results in increased mutagenesis of:
- Piga (PMID 22923490)

Effects on cell and tissue processes:
- 3-aminobenzamide inhibits the reaction [Methyl Methanesulfonate results in increased cell death], in Hepatocytes, Cells, Cultured (PMID 8250968)
- Antioxidants inhibits the reaction [Methyl Methanesulfonate results in increased cell death], in Hepatocytes, Cells, Cultured (PMID 8250968)
- Deferoxamine inhibits the reaction [Methyl Methanesulfonate results in increased cell death], in Hepatocytes, Cells, Cultured (PMID 8250968)
- Methyl Methanesulfonate results in increased cell death, in Hepatocytes, Cells, Cultured (PMID 8250968)
- N,N'-diphenyl-4-phenylenediamine inhibits the reaction [Methyl Methanesulfonate results in increased cell death], in Hepatocytes, Cells, Cultured (PMID 8250968)
- Methyl Methanesulfonate results in increased cellular response to DNA damage stimulus, in Spermatids (PMID 27059372)
- 3-aminobenzamide inhibits the reaction [[Methyl Methanesulfonate results in decreased abundance of Glutathione] which results in increased membrane lipid catabolic process], in Hepatocytes, Cells, Cultured (PMID 8250968)
- Deferoxamine inhibits the reaction [Methyl Methanesulfonate results in increased membrane lipid catabolic process], in Hepatocytes, Cells, Cultured (PMID 8250968)
- [Methyl Methanesulfonate results in decreased abundance of Glutathione] which results in increased membrane lipid catabolic process, in Hepatocytes, Cells, Cultured (PMID 8250968)
- Methyl Methanesulfonate results in increased membrane lipid catabolic process, in Hepatocytes, Cells, Cultured (PMID 8250968)
- N,N'-diphenyl-4-phenylenediamine inhibits the reaction [Methyl Methanesulfonate results in increased membrane lipid catabolic process], in Hepatocytes, Cells, Cultured (PMID 8250968)
- Methyl Methanesulfonate results in increased micronucleus organization, in Erythrocytes (PMID 28089781)
- [Methyl Methanesulfonate results in decreased abundance of Glutathione] which results in increased response to oxidative stress, in Hepatocytes, Cells, Cultured (PMID 8250968)
- Methyl Methanesulfonate results in increased response to oxidative stress, in Hepatocytes, Cells, Cultured (PMID 8250968)
